Poli (MGI:MGI:1347081)
Organism: Mus musculus
Type: Gene Ontology causal activity model

Annotated activities:
- Poli has DNA-directed DNA polymerase activity [direct assay: PMID 12925679]
- Poli acts causally upstream of or within translesion synthesis [mutant phenotype: PMID 17114294]
- Poli acts causally upstream of or within cellular response to UV-C [genetic interaction: PMID 17114294]